Organism: Mus musculus

Receptors in cell-cell communication lists:
- Scarb2 (Lysosome membrane protein 2): listed by NicheNet v1; predicted
- Sorl1 (Sortilin-related receptor): listed by NicheNet v1; predicted

Ligand: Wisp3